MNXR186399: oxalate oxidoreductase

Reaction: 2 CO2 + 2 Reduced-ferredoxins = oxalate + 2 Oxidized-ferredoxins
Mass and charge balanced.
EC numbers: 1.2.7.10 (oxalate oxidoreductase)

The same reaction in each source database:
- ModelSEED rxn45616: Oxalate + 2 Oxidized-ferredoxins = 2 CO2 + 2 Reduced-ferredoxins
